Heterotrimeric G protein complex (GNAI1, GNB3, GNG2)
Homo sapiens, CORUM

Synonyms: GNAI1-GNB3-GNG2 complex; G protein alpha-beta-gamma trimer; G-protein alphai1-beta3-gamma2 complex
Functions: heterotrimeric G-protein complex; signal transduction; regulation of G protein-coupled receptor signaling pathway
Cell line: Sf9 cells
Purification: coimmunoprecipitation
Reference: PMID 25733868

Subunits (3):
- GNAI1 (G protein subunit alpha i1): Guanine nucleotide-binding protein G(i) subunit alpha-1
- GNB3 (G protein subunit beta 3): Guanine nucleotide-binding protein G(I)/G(S)/G(T) subunit beta-3
- GNG2 (G protein subunit gamma 2): Guanine nucleotide-binding protein G(I)/G(S)/G(O) subunit gamma-2
